Organism: Homo sapiens
Source: miRTarBase
Content: experimentally tested microRNA to target interactions; genes are those of the organism named

Repressed targets with strong evidence (4):
- BLVRB (biliverdin reductase B): Immunofluorescence, Luciferase reporter assay, qRT-PCR, Western blot (site 5'AAAUGUUGAGCCAAGAGCUUCAA3', 5'AAAUGUUGUCGCAAGAGACCAAA3'); PMID 26708147
- HMGB2 (high mobility group box 2): PAR-CLIP, luciferasereporterassay, westernblotting (site GCTCAATACTAGCTTCAG); PMID 32391592
- SNX5 (sorting nexin 5): In situ hybridization, Luciferase reporter assay, qRT-PCR, Western blotting (site CACGGAAGAUAUAUUAGCUUCAA); PMID 33982667
- SPP1 (secreted phosphoprotein 1): Luciferase reporter assay, Western blot; PMID 27126955

Weak evidence from HITS-CLIP, PMID 19536157 (4):
ALKBH3 DGKI MIA3 SERP1

Weak evidence from HITS-CLIP, PMID 23313552 (6):
- CBX2 (chromobox 2)
- DNAJC3 (DnaJ heat shock protein family (Hsp40) member C3)
- MEAF6 (MYST/Esa1 associated factor 6)
- NR3C1 (nuclear receptor subfamily 3 group C member 1)
- PTBP1 (polypyrimidine tract binding protein 1)
- SRD5A3 (steroid 5 alpha-reductase 3)

Weak evidence from HITS-CLIP, PMID 23706177 (1):
- DUSP19 (dual specificity phosphatase 19)

Weak evidence from HITS-CLIP, PMID 23824327 (8):
EIF4EBP2, STRIP2, ZNF225, CARNMT1, RALY, STOX2, MDM2, KNL1

Weak evidence from HITS-CLIP, PMID 24374217 (35):
ABHD2, ACTB, ADM, ARID1A, ATP2A3, BBS4, COPA, DGKD, DST, FBXO7, ITCH, KAT2B, KDM6B, KLHL29, LGALS8, LIN7C, MBP, MTRNR2L1, MTRNR2L4, MTRNR2L6, MTRNR2L8, PCLO, PHKG2, PKD1, PPL,
RAB3B, ROGDI, SF3B1, SKIC3, SORL1, STBD1, SYNJ2, TMEM116, USP22, USP34

Weak evidence from PAR-CLIP, PMID 20371350 (3):
FOXK1 RAD23B ZBED3

Weak evidence from PAR-CLIP, PMID 21572407 (8):
ADIPOR2, AMOT, ARID5B, ARSK, CRK, RUFY2, SH3GLB1, SNX10

Weak evidence from PAR-CLIP, PMID 22012620 (5):
ALX1, NKIRAS2, OTULINL, RNF213, STC2

Weak evidence from PAR-CLIP, PMID 22100165 (21):
SMIM19, ZNF510, ZDHHC2, CAPZA1, SLFN5, C8A, NAPEPLD, ADAMTS5, ZNF264, SRSF11, ZNF525, CDX1, ZNF701, RHCG, TEX35, LRRC1, PCDH9, VPS50, SYT9, RORA, ENTPD7

Weak evidence from PAR-CLIP, PMID 22291592 (5):
KLHL11, CCR6, BTG1, RPL35A, PRELID2

Weak evidence from PAR-CLIP, PMID 23446348 (4):
ARPP19 PLRG1 ARID2 SHOC2

Weak evidence from PAR-CLIP, PMID 23592263 (7):
- RRM2 (ribonucleotide reductase regulatory subunit M2)
- NKD2 (NKD inhibitor of Wnt signaling pathway 2)
- DDX19A (DEAD-box helicase 19A)
- KANSL1 (KAT8 regulatory NSL complex subunit 1)
- RAB6C (RAB6C, member RAS oncogene family)
- YOD1 (YOD1 deubiquitinase)
- SETD1B (SET domain containing 1B, histone lysine methyltransferase)

Weak evidence from PAR-CLIP, PMID 24398324 (1):
LITAF

Weak evidence from PAR-CLIP, PMID 26701625 (3):
- DIAPH1 (diaphanous related formin 1)
- SBNO1 (strawberry notch homolog 1)
- PLEC (plectin)

Weak evidence from PAR-CLIP, PMID 27292025 (6):
C3, DENND2C, NSG2, POLG, PRR13, SPTBN5

microRNA: hsa-miR-127-5p
